NR5A2: pathway-derived functional interactions
Reactome functional interaction network. Organism: Homo sapiens.

NR5A2 is acted on by [catalysis] PIAS1, PIAS2.
NR5A2 is functionally linked, without direction, to [same complex, shared input] ESR1, H3-3A, H3C1, H3C15, H4C1, MED1, NCOA3, NCOR1, NCOR2, ZNF217.
NR5A2 is functionally linked, without direction, to [shared input] SUMO1, UBE2I.